# SFRS5 protein (gene SFRS5, UniProt A6H7B7, BMDBP01768)

Organism: Bos taurus
Type: enzyme
General function: Involved in nucleic acid binding

## Associated metabolites
trans-Aconitic acid